MNXR152490: UDP-glucose:isoflavone 7-O-beta-D-glucosyltransferase

Reaction: UDP (MNXM1102128) + H(+) (MNXM1) + Trifolirhizin (MNXM733493) = UDP-alpha-D-glucose (MNXM1364019) + (-)-maackiain (MNXM734438)
Mass and charge balanced.
EC numbers: 2.4.1.170 (isoflavone 7-O-glucosyltransferase)

The same reaction in each source database:
- KEGG R07753 (UDP-glucose:isoflavone 7-O-beta-D-glucosyltransferase): (-)-Maackiain + UDP-glucose <=> Trifolirhizin + UDP
- MetaCyc RXN-4319: UDP-alpha-D-glucose + (-)-maackiain => H+ + (-)-maackiain-3-O-glucoside + UDP
- ModelSEED rxn07567 (UDP-glucose:isoflavone 7-O-beta-D-glucosyltransferase; R07753): UDP-glucose + (-)-Maackiain = UDP + Trifolirhizin
- ModelSEED rxn23928 (RXN-4319.c): (-)-Maackiain + UDP-GLUCOSE = UDP + Trifolirhizin
